Reaction: NADP+ + 5,6,7,8-Tetrahydromethanopterin <-> H+ + NADPH + 7,8-Dihydromethanopterin (SABIO-RK)